Schematic model of the study
Orphan nuclear receptor Nurr1 promotes Helicobacter pylori-associated gastric carcinogenesis by directly enhancing CDK4 expression. Wenjing Shang, et al. EBioMedicine. 2020 Mar;53:102672. PMC7047206, F8

Schematic model of the study. Infection of H. pylori enhanced Nurr1 expression by PI3K/AKT-Sp1 signaling pathway and Sp1 directly transcriptionally activated Nurr1 expression. Nurr1 bound to the promoter of CDK4 and increased its expression. In this study, we revealed the mechanism through which Nurr1 was upregulated and how Nurr1 promoted GC cells proliferation. Therefore, Nurr1 might be a new target for the diagnosis and treatment of GC.
